Text mining of the figure suggests these Homo sapiens genes: VHL, ADO, PNPO, ME3, KDM6A

Caption: (A) Hypoxia-inducible factors (HIFs) signalling pathway: in normoxic conditions, HIFs α are degraded, while in hypoxia, they are stabilised and enter the nucleus to activate their target genes. (B) 2-Aminoethanethiol dioxygenase (ADO) mechanism: ADO catalyses the conversion of cysteamine to hypotaurine to synthesise taurine and controls the stability of several proteins by modifying their N-terminal cysteine. This is inhibited in hypoxia. (C) Pyridoxine 5′-phosphate oxidase (PNPO) mechanism: PNPO catalyses the synthesis of pyridoxal-phosphate, a cofactor required for many enzymes, and this reaction only takes place under normoxic conditions. (D) KDM6A histone demethylase mechanism: This histone demethylase is blocked in hypoxia. (E) Lipid homeostasis in hypoxia: during hypoxia, the ratio of saturated to desaturated fatty acids (FAs) is increased, presumably due to inhibition of desaturases. This triggers metabolic adaptations to restore membrane fluidity and other processes dependent on lipid composition. (F) Mitochondrial changes in hypoxia: in response to low levels of O2, mitochondrial fission is increased, mitochondria are translocated to the perinuclear regions, and reactive oxygen species (ROS) are induced. Abbreviation: VHL, von Hippel-Lindau Figure created with BioRender
Paper: Hypoxia in MASLD: a spatial determinant of the pathogenesis. Isabel Fuster-Martínez, et al. Trends Mol Med. 2026 Jan 15;NA(NA). PMC7618922, F2
Pathway figure: Sensing hypoxia
